EC 3.6.3.26: nitrate-transporting ATPase (BRENDA)
Reaction: ATP + H2O + nitrate/out = ADP + phosphate + nitrate/in
Class: Hydrolases > Acting on acid anhydrides > Acting on acid anhydrides to catalyse transmembrane movement of substances
Synonyms: ABC-type nitrate/nitrite transporter, ABC-type nitrate/nitrite-bispecific transporter, ABC-type NRT, AtNRT2.1, ATNRT2.7, ATP-binding cassette-type nitrate/nitrite-bispecific transporter, BcNRT1, BnNrt1.1, BnNrt2.1, CHL1, CHL1 NO3- transporter, CynABD transporter, homologue of nitrate polytopic membrane transporter, More, narK gene product, NarK1, NarK2, NarU, NAX1, NIA1, Nia2, NIP/LATD, nitrate transporter, nitrate transporter 1/peptide transporter family 6.8, nitrate transporter 2.5, nitrate transporter CHL1, nitrate transporter chlorate resistant 1, nitrate/nitrite ABC transporter, nitrate/nitrite transporter, NO3- transporter, NPF2.3, NPF2.4, NPF6.3, NPF6.8, NRT1, NRT1.1, NRT1.1 NO3- transporter, NRT1.1b, NRT1.2, NRT1.3, NRT1.4, NRT1.5, NRT1.6, NRT1.7, NRT1.8, NRT1.9, NRT2, NRT2.1, NRT2.2, NRT2.4, NRT2.5, NRT2.7, NrtP, NrtP permease, periplasmic nitrate/nitrite binding subunit of NRT, pNRT2.1, type I H+/nitrate symporter, xylem nitrate loading transporter, Ynt1, YNT1 gene product